# TFCP2
Organism: Homo sapiens
Identifier: Q12800
Protein name: Alpha-globin transcription factor CP2

Regulation collected from pathway and interaction resources:
1. CDK2 (Cyclin-dependent kinase 2) inhibits TFCP2 [PhosphoSite, REACH, SIGNOR, iPTMnet; PMID 19237534, 20682773, 19556876]
2. CDK3 (Cyclin-dependent kinase 3) inhibits TFCP2 [PhosphoSite, REACH, SIGNOR, iPTMnet; PMID 19237534, 19556876]
3. CCNC+CDK3 complex inhibits TFCP2 [SIGNOR; PMID 19237534]
4. CCNE2+CDK2 complex inhibits TFCP2 [SIGNOR; PMID 19237534]
5. MAPK1 (Mitogen-activated protein kinase 1) inhibits TFCP2 [SIGNOR, iPTMnet; PMID 19237534]
6. MAPK3 (Mitogen-activated protein kinase 3) inhibits (majority of sources) or activates TFCP2 [SIGNOR, Wang, iPTMnet; PMID 19237534]
7. PPP2CA (Serine/threonine-protein phosphatase 2A catalytic subunit alpha isoform) activates TFCP2 [SIGNOR; PMID 20682773]
8. E2F4 (Transcription factor E2F4) regulates transcription of TFCP2 [HTRIdb; PMID 17531812]
9. FOXP3 (Forkhead box protein P3) regulates transcription of TFCP2 [HTRIdb; PMID 20554955]
10. hsa-miR-660 targets the mRNA of TFCP2 [miRTarBase; PMID 28252173]
11. Phosphorylation at Thr258 by CDK2 [PhosphoSite]
12. Phosphorylation at Ser289 by CDK2 [PhosphoSite]
13. Dephosphorylation at Ser291 by PPP2CA [SIGNOR; PMID 20682773]
14. Phosphorylation at Ser291 by PPP2CA [SIGNOR; PMID 20682773]; MAPK1 [SIGNOR; PMID 19237534]; MAPK3 [SIGNOR; PMID 19237534]; CDK2 [PhosphoSite]
15. Dephosphorylation at Ser309 by PPP2CA [SIGNOR; PMID 20682773]
16. Phosphorylation at Ser309 by CDK3 [PhosphoSite, REACH, SIGNOR; PMID 19237534, 19556876]; CDK2 [PhosphoSite, REACH, SIGNOR; PMID 19237534, 19556876]; PPP2CA [SIGNOR; PMID 20682773]; MAPK1 [SIGNOR; PMID 19237534]; MAPK3 [SIGNOR; PMID 19237534]; CCNC [SIGNOR; PMID 19237534]; CCNE2 [SIGNOR; PMID 19237534]
17. Binding partners, no direction known: APBB1 [HPRD, Lit-BM-17, SPIKE; PMID 9685356, 16713569]; CA1 [HINT, IntAct; PMID 25910212, 25416956]; CASP8 [HPRD, SPIKE; PMID 16169070, 16713569]; CBX8 [HuRI, IntAct; PMID 25416956, 32296183]; CDC73 [HINT, IntAct; PMID 25910212, 25416956]; COIL [HPRD, SPIKE; PMID 16713569]; DNAJC27 [HuRI, IntAct; PMID 25416956, 32296183]; MAP1LC3C [SPIKE; PMID 20562859]; RNF2 [HPRD, Lit-BM-17, SPIKE; PMID 11865070, 18629613, 16713569]; YJU2 [HuRI, IntAct; PMID 25416956, 32296183]; ZCCHC12 [HINT, IntAct; PMID 25910212, 25416956]

Intercellular roles and location: intracellular